Pathway figure: Summary of the extracellular interactions between Wnts, Wnt receptors and Wnt regulatory proteins
Paper: WNTS and WNT receptors as therapeutic tools and targets in human disease processes. Andy J. Chien, et al. Front Biosci. ;12:448-457. PMC3132106, F1
Possible Homo sapiens genes, matched automatically to the figure's text: RYK, MUSK, CTNNB1

Caption: A summary of the extracellular interactions between Wnts, Wnt receptors and Wnt regulatory proteins. This simplified representation of the known extracellular interactions governing Wnt signaling depicts how secreted Wnt ligands can interact with receptors that trigger either the Wnt/beta-catenin pathway or other pathways like the Wnt/Ca pathway that act via other signaling mediators. As indicated in the figure, activation of Wnt/Ca receptors can inhibit the Wnt/beta-catenin pathway. The portrayal of RYK reflects data suggesting that this receptor may be able to activate both the Wnt/beta-catenin as well as beta-catenin-independent Wnt signaling cascades (). Extracellular levels of Wnt ligand are titrated by binding to sFRPs, which exhibit homology to the cysteine-rich Wnt-binding domains of the FZD receptor. The secreted protein DKK antagonizes Wnt signaling via binding to the canonical Wnt co-receptor LRP5/6.
